alpha-D-GalNAc-(1->3)-[alpha-L-Fuc-(1->2)]-beta-D-Gal-(1->3)-[alpha-L-Fuc-(1->4)]-beta-D-GlcNAc-(1->3)-beta-D-Gal-(1->4)-beta-D-Glc-(1->1')-Cer (Homo sapiens): relations recorded in Recon X
Pathway Commons derived these pairs by rule from the database's reactions. Any PMIDs belong to those reactions, and may not test the pair.

alpha-D-GalNAc-(1->3)-[alpha-L-Fuc-(1->2)]-beta-D-Gal-(1->3)-[alpha-L-Fuc-(1->4)]-beta-D-GlcNAc-(1->3)-beta-D-Gal-(1->4)-beta-D-Glc-(1->1')-Cer is produced from GDP-L-fucose(2-) [PMID 1977660, 12424536, 12493760]; alpha-D-GalNAc-(1->3)-[alpha-L-Fuc-(1->2)]-beta-D-Gal-(1->3)-beta-D-GlcNAc-(1->3)-beta-D-Gal-(1->4)-beta-D-Glc-(1->1')-Cer [PMID 1977660, 12424536, 12493760].